MNXR203899: reaction in the MetaNetX namespace

Reaction: 2-hydroxy S-ibuprofen-glucuronide [side 1] = 2-hydroxy S-ibuprofen-glucuronide [side 2]
Mass and charge balanced. Transport between compartments.

The same reaction in each source database:
- VMH 2HIBUPGLUC_Sitr: 2-hydroxy S-ibuprofen-glucuronide [endoplasmic reticulum] => 2-hydroxy S-ibuprofen-glucuronide [cytosol]
- VMH 2HIBUPGLUC_Sthv: 2-hydroxy S-ibuprofen-glucuronide [cytosol] => 2-hydroxy S-ibuprofen-glucuronide [extracellular]
- VMH 2HIBUPGLU_St: 2-hydroxy S-ibuprofen-glucuronide [extracellular] => 2-hydroxy S-ibuprofen-glucuronide [cytosol]
- VMH 2HIBUPGLU_Stex: 2-hydroxy S-ibuprofen-glucuronide [extracellular] => 2-hydroxy S-ibuprofen-glucuronide [periplasm]
